Curated lipid reactions of one Homo sapiens enzyme (SwissLipids):

- 4β-hydroxycholesterol + O2 + reduced [NADPH—hemoprotein reductase] => 4β,7α-dihydroxycholesterol + H+ + H2O + oxidized [NADPH—hemoprotein reductase] [RHEA:46121]
- O2 + (24S)-24-hydroxycholesterol + reduced-[NADPH--hemoprotein reductase] => H2O + (24S)-7alpha-dihydroxycholesterol + H+ + oxidized-[NADPH--hemoprotein reductase] [RHEA:46125]
- O2 + (24R)-cholest-5-ene-3beta,24-diol + reduced-[NADPH--hemoprotein reductase] => (24R)-7alpha,24-dihydroxycholesterol + H2O + H+ + oxidized-[NADPH--hemoprotein reductase] [RHEA:16094]
- O2 + cholesterol + reduced-[NADPH--hemoprotein reductase] => 7alpha-hydroxycholesterol + H2O + H+ + oxidized-[NADPH--hemoprotein reductase] [RHEA:21813]
- 1 O2 + 1 cholesta-5,7-dien-3beta-ol + 1 FMNH2 => 1 3beta-hydroxycholest-5-en-7-one + 1 H+ + 1 H2O + 1 FMN [RHEA:53249]
- 1 O2 + 1 5alpha-cholest-7-en-3beta-ol + 1 FMNH2 => 1 H2O + 1 H+ + 1 5alpha-cholestan-7-oxo-3beta-ol + 1 FMN [RHEA:53253]
- 1 FMNH2 + 1 O2 + 1 5alpha-cholest-7-en-3beta-ol => 1 H2O + 1 7alpha,8alpha-epoxy-5alpha-cholestan-3beta-ol + 1 FMN + 1 H+ [RHEA:53257]

The entry described above is CYP7A1 (Cytochrome P450 7A1, P22680), Homo sapiens.